Glycosphingolipid biosynthesis - lacto and neolacto series (pathway)

ModelSEED model template for human. Each reaction is followed by the functional roles that bring it into a model.

GDP-L-fucose + Lc4Cer <=> GDP + IV2Fuc-nLc4Cer (rxn31293; gapfilling)
GDP-L-fucose + nLc5Cer <=> GDP + Type II B antigen (rxn31294; gapfilling)
GDP-L-fucose + nLc6Cer <=> GDP + VI2Fuc-nLc6 (rxn31296; gapfilling)
GDP-L-fucose + iso-nLc8Cer <=> GDP + Monofucosyllactoisooctaosylceramide (rxn31298; gapfilling)
GDP-L-fucose + Monofucosyllactoisooctaosylceramide <=> GDP + (Gal)4(Glc)1(GlcNAc)3(LFuc)2(Cer)1 (rxn31496; gapfilling)
GDP-L-fucose + Lc4Cer <=> GDP + IV2Fuc-Lc4Cer (rxn31301; gapfilling)
GDP-L-fucose + (Gal)3(GalNAc)1(Glc)1(GlcNAc)1(LFuc)1(Cer)1 <=> GDP + Type IIIH glycolipid (rxn31494; gapfilling)
GDP-L-fucose + (Gal)4(GalNAc)1(Glc)1(GlcNAc)2(LFuc)1(Cer)1 <=> GDP + (Gal)4(GalNAc)1(Glc)1(GlcNAc)2(LFuc)2(Cer)1 (rxn31495; gapfilling)
GDP-L-fucose + (Gal)3(Glc)1(GlcNAc)1(Cer)1 <=> GDP + Type IB glycolipid (rxn31497; gapfilling)